Pathway figure: Transcriptional changes for genes in the pathway for cobalamin synthesis in response to ammonia starvation, recovery from starvation, Cu limitation, and Cu toxicity conditions
Paper: Stress response of a marine ammonia-oxidizing archaeon informs physiological status of environmental populations. Wei Qin, et al. ISME J. 2018 Feb;12(2):508-519. PMC5776466, F4

Caption: Transcriptional changes for genes in the pathway for cobalamin synthesis in response to ammonia starvation, recovery from starvation, Cu limitation, and Cu toxicity conditions. Genes and gene clusters are shown as upregulated (red) (P<0.05), downregulated (blue), or not differentially regulated (white) in stressed or recovery conditions relative to reference cultures as described in . Gene names in gray correspond to enzymes not yet identified in thaumarchaeotal genomes.
